# Breast cancer tissues
Organism: Homo sapiens
Source: UniProt tissue, tissue

Members (8):
ADNP, CDK1, CTNNB1, ECM1, LIMD1, LYPD3, PRSS50, RYBP